Reaction: GDP + G13158 = G13156 + GDP-D-mannose
Not balanced or not checked.
Compounds:
- GDP (MNXM1103287; keggG:G10620)
- G13158 (MNXM1135790; keggG:G13158)
- G13156 (MNXM1135788; keggG:G13156)
- GDP-D-mannose (MNXM731352; keggG:G10614)

The same reaction in each source database:
- KEGG: GDP-D-mannose + G13156 <=> GDP + G13158

Names: GDP-alpha-D-mannose:alpha-L-rhamnopyranosyl-(1->3)-alpha-D-galactopyranosyl-diphospho-ditrans,octacis-undecaprenol 4II-alpha-rhamnosyltransferase (configuration-retaining); GDP-mannose:alpha-L-Rha-(1->3)-alpha-D-Gal-PP-Und alpha-1,4-mannosyltransferase
EC numbers: 2.4.1.378 (GDP-mannose:alpha-L-Rha-(1->3)-alpha-D-Gal-PP-Und alpha-1,4-mannosyltransferase)
Source identifiers: KEGG R12740
MetaNetX MNXR192808
